Automatic matches of the figure's words to Homo sapiens gene names (unchecked): ELK1, SRF, ATF1, EGR1

Caption: (A) Early events after VV infection, up to 1 hpi, rely on the activation of MEK/ERK. Both kinase activation and transient c-fos expression are verified very early during virus–host interaction and are independent of the viral protein VGF. A structural component of the virus seems to be sufficient for c-fos stimulation, since no virus gene expression is required. PKA is also recruited to trigger the early signals. (B) Events that occur between 1 hpi until late stages of VV multiplication. Sustained ERK1/2 and RSK2 activation lead to Elk-1 phosphorylation, which in turn binds, possibly in association with SRF, to the cis-acting element SRE found at the 5′-untranslated region of EGR-1 (P. N. G. Silva and C. A. Bonjardim, unpublished work) to promote a sustained egr-1 expression. In connection with this pathway, upstream events are also required, which include tyrosine phosphorylation and actin dynamics. Viral progeny results from an orchestrated programme, which is initiated soon after virus–host interaction and requires, at least partially, sustained MEK/ERK/RSK2 activation.
Paper: The vaccinia virus-stimulated mitogen-activated protein kinase (MAPK) pathway is required for virus multiplication. Anderson A. Andrade, et al. Biochem J. 2004 Jul 15;381(Pt 2):437-446. PMC1133850, F10
Pathway figure: Vaccinia virus-stimulated mitogen-activated protein kinase (MAPK) pathway is required for virus multiplication
